Gliclazide
Homo sapiens, Comparative Toxicogenomics Database, MeSH D005907

Gliclazide results in decreased activity of protein:
- AKR1C3 (PMID 26362498)

Gliclazide binds to protein:
- ALB (PMID 20974553)

Gliclazide results in decreased expression of mRNA:
- CASP3 (PMID 33652124)

Gliclazide results in increased expression of mRNA:
- TP53 (PMID 33652124)

Interactions in context:
- [KCNJ11 mutant form co-treated with ABCC8 mutant form] results in increased susceptibility to Gliclazide (PMID 22209866)
- Gliclazide inhibits the reaction [Glucose results in decreased expression of BCL2 protein] (PMID 18088078)
- Gliclazide inhibits the reaction [Glucose results in increased expression of CASP3 protein] (PMID 18088078)

Effects on cell and tissue processes:
- Gliclazide inhibits the reaction [Glucose results in increased cell death], in Cells, Cultured, Umbilical Veins, Endothelial Cells (PMID 18088078)
- Gliclazide results in decreased regulation of blood pressure, in Cardiovascular System (PMID 12207812)
- Gliclazide inhibits the reaction [Glucose results in increased response to oxidative stress], in Cells, Cultured, Umbilical Veins, Endothelial Cells (PMID 18088078)
- Gliclazide results in decreased response to oxidative stress, in Blood (PMID 11837468)
- Gliclazide results in decreased response to oxidative stress, in Cardiovascular System (PMID 12207812)
